Reaction: malonyl-CoA + genistein 7-O-beta-D-glucoside + H(+) + ATP + H2O = diphosphate + malonylgenistin + CoA + AMP
Mass and charge balanced.

The same reaction in each source database:
- ModelSEED: H2O + ATP + Malonyl-CoA + genistin = CoA + PPi + AMP + 2 H+ + Malonylgenistin

Names: RXN-3583.c; isoflavone-7-O-beta-glucoside 6''-O-malonyltransferase
EC numbers: 2.3.1.115 (isoflavone-7-O-beta-glucoside 6''-O-malonyltransferase)
Source identifiers: ModelSEED rxn23862
MetaNetX MNXR176779
